Organism: Pseudomonas aeruginosa PAO1
Source: PAMDB

Proteins:
P-protein (pheA, PA3166); histidinol-phosphate aminotransferase imidazole acetol-phosphate transaminase (hisC2, PA3165); histidinol-phosphate aminotransferase imidazole acetol-phosphate transaminase (hisC1, PA4447)

Metabolites:
Hydrogen ion; Water; Carbon dioxide; alpha-Ketoglutarate; L-glutamate; L-Phenylalanine; prephenate; chorismate; 2-oxo-3-phenylpropanoate

Pathway: phenylalanine biosynthesis, Bacillus subtilis (BSUBPHENYLSYN-PWY)